A KEGG ortholog group

The ortholog described above: beta-1,4-N-acetylglucosaminyltransferase
KEGG ortholog K29124
Symbol: agl24
EC: 2.4.1.141
